DAAM1: innate immunity interactions
Curated in InnateDB. Organism: Homo sapiens.

Complex of 5 interactors (physical association). anti tag coimmunoprecipitation, epithelial cell, embryonic kidney cell line, PMID 21903422